Targets of MSN2 (part 2 of 2)
Saccharomyces cerevisiae S288C, Saccharomyces Genome Database

Regulator gene: YMR037C, stress-responsive transcriptional activator MSN2

- RPS5 (YJR123W), 40S ribosomal protein uS7 RPS5: chromatin immunoprecipitation-chip, cellular response to heat
- EFM3 (YJR129C), protein-lysine N-methyltransferase: chromatin immunoprecipitation-chip, cellular response to heat
- MCM22 (YJR135C), Mcm22p: chromatin immunoprecipitation-chip, cellular response to heat
- COS5 (YJR161C), Cos5p: chromatin immunoprecipitation-chip, cellular response to heat
- ARC19 (YKL013C), Arc19p: chromatin immunoprecipitation-chip, cellular response to heat
- UGP1 (YKL035W), UTP glucose-1-phosphate uridylyltransferase: chromatin immunoprecipitation-chip, cellular response to heat
- AIM26 (YKL037W), Aim26p: chromatin immunoprecipitation-chip, cellular response to heat
- ANR2 (YKL047W), Anr2p: chromatin immunoprecipitation-chip, cellular response to heat
- LPX2 (YKL050C), Lpx2p: chromatin immunoprecipitation-chip, cellular response to heat
- SFK1 (YKL051W), Sfk1p: chromatin immunoprecipitation-chip
- ASK1 (YKL052C), Ask1p: chromatin immunoprecipitation-chip
- MSN4 (YKL062W), stress-responsive transcriptional activator MSN4: chromatin immunoprecipitation-chip
- YKL063C, uncharacterized protein: chromatin immunoprecipitation-chip
- YKL068W-A, uncharacterized protein: chromatin immunoprecipitation-chip, cellular response to heat
- PSG1 (YKL077W), Psg1p: chromatin immunoprecipitation-chip, cellular response to heat
- MDH1 (YKL085W), malate dehydrogenase MDH1: chromatin immunoprecipitation-chip
- YKL091C, phosphatidylinositol/phosphatidylcholine-binding protein: chromatin immunoprecipitation-chip, cellular response to heat
- YKL096C-B, uncharacterized protein: chromatin immunoprecipitation-chip
- CWP1 (YKL096W), Cwp1p: chromatin immunoprecipitation-chip
- CWP2 (YKL096W-A), Cwp2p: chromatin immunoprecipitation-chip, cellular response to heat
- DGR2 (YKL121W), Dgr2p: chromatin immunoprecipitation-chip, cellular response to heat
- PAU16 (YKL224C), seripauperin PAU16: chromatin immunoprecipitation-chip, cellular response to heat
- PAP1 (YKR002W), polynucleotide adenylyltransferase PAP1: chromatin immunoprecipitation-chip, cellular response to heat
- MRS4 (YKR052C), Fe(2+) transporter: chromatin immunoprecipitation-chip
- CCP1 (YKR066C), cytochrome-c peroxidase: chromatin immunoprecipitation-chip, cellular response to heat; chromatin immunoprecipitation-chip
- GPT2 (YKR067W), bifunctional glycerol-3-phosphate/glycerone-phosphate O-acyltransferase GPT2: chromatin immunoprecipitation-chip
- RPF2 (YKR081C), rRNA-binding ribosome biosynthesis protein RPF2: chromatin immunoprecipitation-chip, cellular response to heat
- NUP133 (YKR082W), Nup133p: chromatin immunoprecipitation-chip, cellular response to heat
- TVP38 (YKR088C), Tvp38p: chromatin immunoprecipitation-chip, cellular response to heat
- SOF1 (YLL011W), rRNA-processing protein SOF1: chromatin immunoprecipitation-chip, cellular response to heat
- YEH1 (YLL012W), sterol esterase: chromatin immunoprecipitation-chip, cellular response to heat
- EMC6 (YLL014W), Emc6p: chromatin immunoprecipitation-chip, cellular response to heat
- KNS1 (YLL019C), serine/threonine protein kinase KNS1: chromatin immunoprecipitation-chip, cellular response to heat
- RIX7 (YLL034C), putative AAA family ATPase RIX7: chromatin immunoprecipitation-chip, cellular response to heat
- YCT1 (YLL055W), Yct1p: chromatin immunoprecipitation-chip, cellular response to heat
- HSU1 (YLL058W), cystathionine gamma-synthase: chromatin immunoprecipitation-chip, cellular response to heat
- YLL066C, Y' element ATP-dependent helicase: chromatin immunoprecipitation-chip, cellular response to heat
- YLL067C, Y' element ATP-dependent helicase: chromatin immunoprecipitation-chip, cellular response to heat
- PML1 (YLR016C), Pml1p: chromatin immunoprecipitation-chip, cellular response to heat
- YLR031W, uncharacterized protein: chromatin immunoprecipitation-chip, cellular response to heat
- YLR108C, uncharacterized protein: chromatin immunoprecipitation-chip, cellular response to heat
- PUT1 (YLR142W), proline dehydrogenase: chromatin immunoprecipitation-chip, cellular response to heat
- GID11 (YLR149C), Gid11p: chromatin immunoprecipitation-chip, cellular response to heat
- YLR152C, uncharacterized protein: chromatin immunoprecipitation-chip, cellular response to heat
- ASP3-1 (YLR155C), asparaginase ASP3-1: microarray RNA expression level
- ASP3-2 (YLR157C), asparaginase ASP3-2: microarray RNA expression level
- ASP3-3 (YLR158C), asparaginase ASP3-3: microarray RNA expression level
- YLR159W, uncharacterized protein: microarray RNA expression level
- ASP3-4 (YLR160C), asparaginase ASP3-4: microarray RNA expression level
- YLR162W, uncharacterized protein: microarray RNA expression level
- RRT15 (YLR162W-A), Rrt15p: chromatin immunoprecipitation-chip, cellular response to heat; microarray RNA expression level
- UPS2 (YLR168C), Ups2p: chromatin immunoprecipitation-chip, cellular response to heat
- RFX1 (YLR176C), Rfx1p: chromatin immunoprecipitation-chip, cellular response to heat
- SKG3 (YLR187W), Skg3p: chromatin immunoprecipitation-chip, cellular response to heat
- MSC3 (YLR219W), Msc3p: chromatin immunoprecipitation-chip, cellular response to heat
- UCC1 (YLR224W), Ucc1p: chromatin immunoprecipitation-chip, cellular response to heat
- EST1 (YLR233C), Est1p: chromatin immunoprecipitation-chip, cellular response to heat
- TOP3 (YLR234W), DNA topoisomerase 3: chromatin immunoprecipitation-chip, cellular response to heat
- THI7 (YLR237W), thiamine transporter THI7: chromatin immunoprecipitation-chip, cellular response to heat
- FAR10 (YLR238W), Far10p: chromatin immunoprecipitation-chip, cellular response to heat
- RCK2 (YLR248W), serine/threonine protein kinase RCK2: chromatin immunoprecipitation-chip, cellular response to heat
- GSY2 (YLR258W), glycogen (starch) synthase GSY2: chromatin immunoprecipitation-chip, cellular response to heat; chromatin immunoprecipitation-chip
- HSP60 (YLR259C), chaperone ATPase HSP60: chromatin immunoprecipitation-chip, cellular response to heat
- LCB5 (YLR260W), sphinganine kinase LCB5: chromatin immunoprecipitation-chip, cellular response to heat
- BOP2 (YLR267W), Bop2p: chromatin immunoprecipitation-chip, cellular response to heat
- ATG39 (YLR312C), Atg39p: chromatin immunoprecipitation-chip, cellular response to heat
- MRPL15 (YLR312W-A), mitochondrial 54S ribosomal protein mL57 MRPL15: chromatin immunoprecipitation-chip, cellular response to heat
- YLR326W, uncharacterized protein: chromatin immunoprecipitation-chip, cellular response to heat
- YLR345W, bifunctional fructose-2,6-bisphosphate 2-phosphatase/6-phosphofructo-2-kinase: chromatin immunoprecipitation-chip, cellular response to heat
- FBP1 (YLR377C), fructose 1,6-bisphosphate 1-phosphatase: chromatin immunoprecipitation-chip, cellular response to heat
- ECM19 (YLR390W), Ecm19p: chromatin immunoprecipitation-chip, cellular response to heat
- CST9 (YLR394W), SUMO ligase CST9: chromatin immunoprecipitation-chip, cellular response to heat
- VPS33 (YLR396C), tethering complex ATP-binding subunit VPS33: chromatin immunoprecipitation-chip, cellular response to heat
- DUS3 (YLR401C), tRNA dihydrouridine synthase DUS3: chromatin immunoprecipitation-chip, cellular response to heat
- NGK1 (YLR446W), hexokinase: chromatin immunoprecipitation-chip, cellular response to heat
- GIS4 (YML006C), Gis4p: chromatin immunoprecipitation-chip
- MIN4 (YML007C-A), Min4p: chromatin immunoprecipitation-chip, cellular response to heat
- AIM32 (YML050W), Aim32p: chromatin immunoprecipitation-chip, cellular response to heat
- CPR3 (YML078W), peptidylprolyl isomerase CPR3: chromatin immunoprecipitation-chip, cellular response to heat
- TSL1 (YML100W), trehalose 6-phosphate synthase/phosphatase complex subunit: chromatin immunoprecipitation-chip
- YML100W-A, uncharacterized protein: chromatin immunoprecipitation-chip, cellular response to heat; chromatin immunoprecipitation-chip
- CUE4 (YML101C), Cue4p: chromatin immunoprecipitation-chip, cellular response to heat; chromatin immunoprecipitation-chip
- CTK3 (YML112W), Ctk3p: chromatin immunoprecipitation-chip, cellular response to heat
- PEX9 (YMR018W), Pex9p: chromatin immunoprecipitation-chip, cellular response to heat
- PEX12 (YMR026C), ubiquitin-protein ligase peroxin 12: chromatin immunoprecipitation-chip, cellular response to heat
- AAC1 (YMR056C), ADP/ATP carrier protein AAC1: chromatin immunoprecipitation-chip, cellular response to heat
- SEN15 (YMR059W), Sen15p: chromatin immunoprecipitation-chip, cellular response to heat
- YMR105W-A, uncharacterized protein: chromatin immunoprecipitation-chip, cellular response to heat
- HLJ1 (YMR161W), type I HSP40 co-chaperone HLJ1: chromatin immunoprecipitation-chip, cellular response to heat
- DDR48 (YMR173W), DNA damage-responsive protein 48: chromatin immunoprecipitation-chip
- ADD37 (YMR184W), Add37p: chromatin immunoprecipitation-chip, cellular response to heat
- YMR262W, putative endodeoxyribonuclease: chromatin immunoprecipitation-chip, cellular response to heat
- ATR2 (YMR279C), Atr2p: chromatin immunoprecipitation-chip, cellular response to heat
- SCW10 (YMR305C), putative family 17 glucosidase: chromatin immunoprecipitation-chip, cellular response to heat
- YMR316C-A, uncharacterized protein: microarray RNA expression level
- DIA1 (YMR316W), Dia1p: microarray RNA expression level
- HRB1 (YNL004W), mRNA-binding protein: chromatin immunoprecipitation-chip, cellular response to heat
- LST8 (YNL006W), TOR complex subunit LST8: chromatin immunoprecipitation-chip
- SIS1 (YNL007C), type II HSP40 co-chaperone SIS1: chromatin immunoprecipitation-chip
- YIP3 (YNL044W), Yip3p: chromatin immunoprecipitation-chip, cellular response to heat
- COX5A (YNL052W), cytochrome c oxidase subunit Va: chromatin immunoprecipitation-chip, cellular response to heat
- YNL058C, uncharacterized protein: chromatin immunoprecipitation-chip, cellular response to heat
- RPS7B (YNL096C), 40S ribosomal protein eS7 RPS7B: chromatin immunoprecipitation-chip, cellular response to heat
- RAS2 (YNL098C), Ras family GTPase RAS2: chromatin immunoprecipitation-chip, cellular response to heat
- NOP15 (YNL110C), rRNA-binding ribosome biosynthesis protein NOP15: chromatin immunoprecipitation-chip, cellular response to heat
- MRP35 (YNL122C), mitochondrial 54S ribosomal protein bL35m MRP35: chromatin immunoprecipitation-chip, cellular response to heat
- TOM22 (YNL131W), Tom22p: chromatin immunoprecipitation-chip, cellular response to heat
- YSF3 (YNL138W-A), U2 snRNP complex subunit YSF3: chromatin immunoprecipitation-chip, cellular response to heat
- YNL146W, uncharacterized protein: chromatin immunoprecipitation-chip, cellular response to heat
- CUZ1 (YNL155W), Cuz1p: chromatin immunoprecipitation-chip
- NSG2 (YNL156C), Nsg2p: chromatin immunoprecipitation-chip
- YGP1 (YNL160W), Ygp1p: chromatin immunoprecipitation-chip
- MRPL22 (YNL177C), mitochondrial 54S ribosomal protein uL22m MRPL22: chromatin immunoprecipitation-chip, cellular response to heat
- KAR1 (YNL188W), Kar1p: chromatin immunoprecipitation-chip, cellular response to heat
- YNL193W, uncharacterized protein: chromatin immunoprecipitation-chip, cellular response to heat
- YNL194C, uncharacterized protein: chromatin immunoprecipitation-chip, cellular response to heat
- POP1 (YNL221C), ribonuclease P/MRP protein subunit POP1: chromatin immunoprecipitation-chip, cellular response to heat
- PDR16 (YNL231C), phosphatidylinositol transporter: chromatin immunoprecipitation-chip, cellular response to heat
- YNL234W, uncharacterized protein: chromatin immunoprecipitation-chip, cellular response to heat
- MRPL17 (YNL252C), mitochondrial 54S ribosomal protein mL46 MRPL17: chromatin immunoprecipitation-chip, cellular response to heat
- RTC4 (YNL254C), Rtc4p: chromatin immunoprecipitation-chip, cellular response to heat
- PCL1 (YNL289W), Pcl1p: chromatin immunoprecipitation-chip, cellular response to heat
- CLA4 (YNL298W), serine/threonine protein kinase CLA4: chromatin immunoprecipitation-chip, cellular response to heat
- SKP2 (YNL311C), putative SCF ubiquitin ligase complex subunit SKP2: chromatin immunoprecipitation-chip, cellular response to heat
- RPD3 (YNL330C), histone deacetylase RPD3: chromatin immunoprecipitation-chip, cellular response to heat
- PHO91 (YNR013C), Pho91p: chromatin immunoprecipitation-chip, cellular response to heat
- YNR014W, uncharacterized protein: chromatin immunoprecipitation-chip, cellular response to heat
- SMM1 (YNR015W), tRNA-dihydrouridine(20) synthase (NAD(+)): chromatin immunoprecipitation-chip, cellular response to heat
- EGO4 (YNR034W-A), Ego4p: chromatin immunoprecipitation-chip, cellular response to heat
- PAU6 (YNR076W), seripauperin PAU6: chromatin immunoprecipitation-chip, cellular response to heat
- CSI2 (YOL007C), Csi2p: chromatin immunoprecipitation-chip, cellular response to heat
- CMK2 (YOL016C), calmodulin-dependent protein kinase CMK2: microarray RNA expression level
- DIS3 (YOL021C), exosome catalytic subunit DIS3: chromatin immunoprecipitation-chip, cellular response to heat
- NTG2 (YOL043C), bifunctional N-glycosylase/AP lyase NTG2: chromatin immunoprecipitation-chip, cellular response to heat
- SPO21 (YOL091W), Spo21p: chromatin immunoprecipitation-chip, cellular response to heat
- WRS1 (YOL097C), tryptophan--tRNA ligase WRS1: chromatin immunoprecipitation-chip, cellular response to heat
- SKM1 (YOL113W), putative serine/threonine protein kinase SKM1: chromatin immunoprecipitation-chip
- PTH4 (YOL114C), Pth4p: chromatin immunoprecipitation-chip, cellular response to heat; chromatin immunoprecipitation-chip
- HPF1 (YOL155C), mannoprotein: microarray RNA expression level
- PAU20 (YOL161C), seripauperin PAU20: chromatin immunoprecipitation-chip, cellular response to heat
- YOL164W-A, uncharacterized protein: chromatin immunoprecipitation-chip, cellular response to heat
- ROD1 (YOR018W), Rod1p: chromatin immunoprecipitation-chip
- SFM1 (YOR021C), protein-arginine N-methyltransferase SFM1: chromatin immunoprecipitation-chip, cellular response to heat
- VAM10 (YOR068C), Vam10p: chromatin immunoprecipitation-chip, cellular response to heat
- TCB1 (YOR086C), tricalbin: chromatin immunoprecipitation-chip, cellular response to heat
- RAS1 (YOR101W), Ras family GTPase RAS1: chromatin immunoprecipitation-chip, cellular response to heat
- GCY1 (YOR120W), glycerol 2-dehydrogenase (NADP(+)) GCY1: chromatin immunoprecipitation-chip, cellular response to heat
- IDH2 (YOR136W), isocitrate dehydrogenase (NAD(+)) IDH2: chromatin immunoprecipitation-chip, cellular response to heat
- PNS1 (YOR161C), Pns1p: chromatin immunoprecipitation-chip, cellular response to heat
- NPT1 (YOR209C), nicotinate phosphoribosyltransferase: chromatin immunoprecipitation-chip, cellular response to heat
- AIM41 (YOR215C), Aim41p: chromatin immunoprecipitation-chip, cellular response to heat
- ISU2 (YOR226C), putative iron-binding protein ISU2: chromatin immunoprecipitation-chip
- HER1 (YOR227W), Her1p: chromatin immunoprecipitation-chip
- TRE2 (YOR256C), putative zinc metalloprotease: chromatin immunoprecipitation-chip, cellular response to heat
- PAC1 (YOR269W), Pac1p: chromatin immunoprecipitation-chip, cellular response to heat
- TPO4 (YOR273C), Tpo4p: chromatin immunoprecipitation-chip, cellular response to heat; microarray RNA expression level
- RRP36 (YOR287C), rRNA-processing protein RRP36: chromatin immunoprecipitation-chip, cellular response to heat
- BUD7 (YOR299W), exomer complex subunit: chromatin immunoprecipitation-chip, cellular response to heat
- FRT1 (YOR324C), Frt1p: chromatin immunoprecipitation-chip, cellular response to heat
- MIP1 (YOR330C), DNA-directed DNA polymerase gamma MIP1: chromatin immunoprecipitation-chip, cellular response to heat
- SCP1 (YOR367W), Scp1p: chromatin immunoprecipitation-chip, cellular response to heat
- ALD4 (YOR374W), aldehyde dehydrogenase (NADP(+)) ALD4: chromatin immunoprecipitation-chip, cellular response to heat
- YOR385W, uncharacterized protein: microarray RNA expression level
- HSP33 (YOR391C), glutathione-independent methylglyoxalase family protein: chromatin immunoprecipitation-chip, cellular response to heat
- CIP1 (YPL014W), Cip1p: microarray RNA expression level
- HST2 (YPL015C), histone deacetylase HST2: chromatin immunoprecipitation-chip, cellular response to heat
- MET12 (YPL023C), methylenetetrahydrofolate reductase (NAD(P)H) MET12: chromatin immunoprecipitation-chip, cellular response to heat
- SKS1 (YPL026C), putative serine/threonine protein kinase SKS1: chromatin immunoprecipitation-chip, cellular response to heat
- SVL3 (YPL032C), Svl3p: chromatin immunoprecipitation-chip, cellular response to heat
- YPL038W-A, uncharacterized protein: chromatin immunoprecipitation-chip, cellular response to heat
- CAM1 (YPL048W), translation elongation factor EF1B gamma: chromatin immunoprecipitation-chip, cellular response to heat
- DIG1 (YPL049C), Dig1p: chromatin immunoprecipitation-chip, cellular response to heat
- RPS9A (YPL081W), 40S ribosomal protein uS4 RPS9A: chromatin immunoprecipitation-chip, cellular response to heat
- ATG29 (YPL166W), Atg29p: chromatin immunoprecipitation-chip, cellular response to heat
- OYE3 (YPL171C), NADPH dehydrogenase: chromatin immunoprecipitation-chip, cellular response to heat
- UIP4 (YPL186C), Uip4p: chromatin immunoprecipitation-chip, cellular response to heat
- HSP82 (YPL240C), Hsp90 family chaperone HSP82: chromatin immunoprecipitation-chip, cellular response to heat
- YPL245W, nuclease-helicase domain-containing protein: chromatin immunoprecipitation-chip, cellular response to heat
- BBP1 (YPL255W), Bbp1p: chromatin immunoprecipitation-chip, cellular response to heat
- YPL264C, uncharacterized protein: chromatin immunoprecipitation-chip, cellular response to heat
- SAM3 (YPL274W), bifunctional polyamine/amino acid permease SAM3: chromatin immunoprecipitation-chip, cellular response to heat
- HSP32 (YPL280W), glutathione-independent methylglyoxalase family protein: chromatin immunoprecipitation-chip, cellular response to heat
- YRF1-7 (YPL283C), Y' element ATP-dependent helicase protein 1 copy 7: chromatin immunoprecipitation-chip, cellular response to heat
- YOP1 (YPR028W), Yop1p: chromatin immunoprecipitation-chip, cellular response to heat
- SPO24 (YPR036W-A), Spo24p: chromatin immunoprecipitation-chip, cellular response to heat
- GRS2 (YPR081C), putative glycine--tRNA ligase: chromatin immunoprecipitation-chip, cellular response to heat
- DIB1 (YPR082C), U4/U6-U5 snRNP complex subunit DIB1: chromatin immunoprecipitation-chip, cellular response to heat
- TAZ1 (YPR140W), lysophosphatidylcholine acyltransferase: chromatin immunoprecipitation-chip, cellular response to heat
- YPR159C-A, uncharacterized protein: chromatin immunoprecipitation-chip, cellular response to heat; chromatin immunoprecipitation-chip
- GPH1 (YPR160W), glycogen phosphorylase: chromatin immunoprecipitation-chip
